A drug

## Properties
- Formula: C9H13ClN6O2
- Exact mass: 272.0789
- Mol weight: 272.69

## Efficacy
- Antineoplastic, Alkylating agent

## Targets
- DNA

## Interactions
- Drug interaction

## Class
- Antineoplastic
- DG01677  Alkylating agent
- DG01724  Nitrosourea

The drug described above: Nimustine (INN)
KEGG drug D08276

## Classification
- Anatomical Therapeutic Chemical (ATC) classification > L ANTINEOPLASTIC AND IMMUNOMODULATING AGENTS > L01 ANTINEOPLASTIC AGENTS > L01A ALKYLATING AGENTS > L01AD Nitrosoureas > L01AD06 Nimustine
- Drug groups > Antineoplastic > DG01677  Alkylating agent > DG01724  Nitrosourea > DG00679  Nimustine

## Comment
- Nitrosourea
- ATC code: L01AD06
- Chemical structure group: DG00679
- Product (DG00679): D01059<JP>

## Cross-references
- CAS: 42471-28-3
- PubChem: 96024963
- LigandBox: D08276
- NIKKAJI: J16.443G
